A human disease entry

[Genes]
  LIG4 (DNA ligase 4)

[Pathways]
  Non-homologous end-joining (hsa03450)

[Networks]
  Double-strand break repair (nt06506)

This disease is LIG4 syndrome.
KEGG disease H02015
Category: Immune system disease

LIG4 syndrome is an extremely rare autosomal recessive condition caused by mutations in the LIG4 gene which encodes DNA ligase IV. The clinical phenotype closely resembles that of Nijmegen breakage syndrome (NBS), and is characterized by microcephaly, characteristic facial features, growth retardation, developmental delay, and immunodeficiency.

[Parent group]
  Immunodeficiency associated with DNA repair defects
  Disorders of adaptive immunity
  Primary immunodeficiency disease

[Classification]
  Human diseases in ICD-11 classification > 04 Diseases of the immune system > Primary immunodeficiencies > 4A01  Primary immunodeficiencies due to disorders of adaptive immunity
  Pathway-based classification of diseases > Replication and repair > nt06506  Double-strand break repair

[Comment]
  Disorder of DNA repair system

[Cross-references]
  ICD-11: 4A01.1Y
  ICD-10: D81.1
  OMIM: 606593

[References]
  Ben-Omran TI et al. A patient with mutations in DNA Ligase IV: clinical features and overlap with Nijmegen breakage syndrome. Am J Med Genet A 137A:283-7 (2005) doi:10.1002/ajmg.a.30869
